# schizokinen synthase
KEGG ortholog K28696
Symbol: rhbF
EC: 6.3.2.-

Reactions catalysed
- N4-Acetyl-N4-hydroxy-1-aminopropane + N1-Citryl-N4-acetyl-N4-hydroxy-1-aminopropane + ATP <=> Schizokinen + Diphosphate + AMP (R13596)

Pathways
- Biosynthesis of various siderophores (map00975)
- Metabolic pathways (map01100)
- Biosynthesis of secondary metabolites (map01110)

Modules
- Schizokinen biosynthesis, glutamate => schizokinen (M01054)
